Organism: Homo sapiens
Source: Phospho.ELM

Substrates and sites (1):
- STK38L (serine/threonine kinase 38 like): T442 KSKDWVFLNYTYKRFEGLTQR; PMID 16314523

Kinase or kinase group: MST3 (serine/threonine kinase 24)
